ModelSEED biochemistry: EC 2.7.8 (part 1 of 3)

262 reactions.

Ceramide + CDPethanolamine <=> CMP + H+ + Ceramide phosphoethanolamine
  CDP-ethanolamine:N-acylsphingosine ethanolaminephosphotransferase, rxn01092; EC 2.7.8.-; KEGG R01503; MetaCyc RXN-15020
Ceramide + CMPciliatine <=> CMP + H+ + Ceramide ciliatine
  R04921, rxn03369; EC 2.7.8.-; KEGG R04921
CoA + apo-ACP <=> Adenosine 3-5-bisphosphate + ACP
  CoA:apo-[acyl-carrier-protein] pantetheinephosphotransferase, rxn06023; EC 2.7.8.-, 2.7.8.7; KEGG R01625; MetaCyc HOLO-ACP-SYNTH-RXN; Rhea 12068, 12069, 12070, 12071; also called ACPS; AcpS; CoA-[4'-phosphopantetheine]:apo-[acyl-carrier protein] 4'-pantetheinephosphotransferase; CoA-[4'-phosphopantetheine]:apo-[acyl-carrier-protein] 4'-pantetheinephosphotransferase; not balanced as written (CI:-2)
CDP-diacylglycerol + Phosphatidylglycerol <=> CMP + H+ + Cardiolipin
  CDP-diacylglycerol:phosphatidylglycerol 3-phosphatidyltransferase, rxn06081; EC 2.7.8.-; KEGG R02030
2 Phosphatidylglycerol <=> Glycerol + Cardiolipin
  R07390, rxn07267; EC 2.7.8.-; KEGG R07390
24 UDP-N-acetylglucosamine + Palmitoyllipoteichoic acid (n=24), linked, unsubstituted <=> 24 UDP + 24 H+ + Palmitoyllipoteichoic acid (n=24), linked, N-acetyl-D-glucosamine
  palmitoyl-lipoteichoic acid synthesis (n=24), linked, N-acetylglucosamine substituted, rxn10307; EC 2.7.8.-
24 UDP-N-acetylglucosamine + Myristoyllipoteichoic acid (n=24), linked, unsubstituted <=> 24 UDP + 24 H+ + Myristoyllipoteichoic acid (n=24), linked, N-acetyl-D-glucosamine
  myristoyl-lipoteichoic acid synthesis (n=24), linked, N-acetylglucosamine substituted, rxn10308; EC 2.7.8.-
24 UDP-N-acetylglucosamine + Stearoyllipoteichoic acid (n=24), linked, unsubstituted <=> 24 UDP + 24 H+ + Stearoyllipoteichoic acid (n=24), linked, N-acetyl-D-glucosamine
  stearoyl-lipoteichoic acid synthesis (n=24), linked, N-acetylglucosamine substituted, rxn10309; EC 2.7.8.-
24 UDP-N-acetylglucosamine + Isoheptadecanoyllipoteichoic acid (n=24), linked, unsubstituted <=> 24 UDP + 24 H+ + Isoheptadecanoyllipoteichoic acid (n=24), linked, N-acetyl-D-glucosamine
  isoheptadecanoyl-lipoteichoic acid synthesis (n=24), linked, N-acetylglucosamine substituted, rxn10310; EC 2.7.8.-
24 UDP-N-acetylglucosamine + Anteisoheptadecanoyllipoteichoic acid (n=24), linked, unsubstituted <=> 24 UDP + 24 H+ + Anteisoheptadecanoyllipoteichoic acid (n=24), linked, N-acetyl-D-glucosamine
  anteisoheptadecanoyl-lipoteichoic acid synthesis (n=24), linked, N-acetylglucosamine substituted, rxn10311; EC 2.7.8.-
24 UDP-N-acetylglucosamine + Isotetradecanoyllipoteichoic acid (n=24), linked, unsubstituted <=> 24 UDP + 24 H+ + Isotetradecanoyllipoteichoic acid (n=24), linked, N-acetyl-D-glucosamine
  isotetradecanoyl-lipoteichoic acid synthesis (n=24), linked, N-acetylglucosamine substituted, rxn10312; EC 2.7.8.-
24 UDP-N-acetylglucosamine + Isopentadecanoyllipoteichoic acid (n=24), linked, unsubstituted <=> 24 UDP + 24 H+ + Isopentadecanoyllipoteichoic acid (n=24), linked, N-acetyl-D-glucosamine
  isopentadecanoyl-lipoteichoic acid synthesis (n=24), linked, N-acetylglucosamine substituted, rxn10313; EC 2.7.8.-
24 UDP-N-acetylglucosamine + Anteisopentadecanoyllipoteichoic acid (n=24), linked, unsubstituted <=> 24 UDP + 24 H+ + Anteisopentadecanoyllipoteichoic acid (n=24), linked, N-acetyl-D-glucosamine
  anteisopentadecanoyl-lipoteichoic acid synthesis (n=24), linked, N-acetylglucosamine substituted, rxn10314; EC 2.7.8.-
24 UDP-N-acetylglucosamine + Isohexadecanoyllipoteichoic acid (n=24), linked, unsubstituted <=> 24 UDP + 24 H+ + Isohexadecanoyllipoteichoic acid (n=24), linked, N-acetyl-D-glucosamine
  isohexadecanoyl-lipoteichoic acid synthesis (n=24), linked, N-acetylglucosamine substituted, rxn10315; EC 2.7.8.-
2 L-1-PHOSPHATIDYL-GLYCEROL <=> Glycerol + CARDIOLIPIN
  CARDIOLIPSYN-RXN.c, rxn19256; EC 2.7.8.-; MetaCyc CARDIOLIPSYN-RXN
2 L-1-PHOSPHATIDYL-GLYCEROL <=> Glycerol + CARDIOLIPIN
  CARDIOLIPSYN-RXN.e, rxn19257; EC 2.7.8.-; MetaCyc CARDIOLIPSYN-RXN; obsolete duplicate of rxn19256, rxn19258
2 L-1-PHOSPHATIDYL-GLYCEROL <=> Glycerol + CARDIOLIPIN
  CARDIOLIPSYN-RXN.p, rxn19258; EC 2.7.8.-; MetaCyc CARDIOLIPSYN-RXN; obsolete duplicate of rxn19256, rxn19257
L-Serine + Lecithin <=> Choline + L-1-PHOSPHATIDYL-SERINE
  phosphatidylcholine-serine O-phosphatidyltransferase, rxn20991; EC 2.7.8.-; MetaCyc RXN-10638
L-Serine + Lecithin <=> Choline + L-1-PHOSPHATIDYL-SERINE
  phosphatidylcholine-serine O-phosphatidyltransferase, rxn20992; EC 2.7.8.-; MetaCyc RXN-10638; obsolete duplicate of rxn20991
Decaprenol phosphate + UDP-N-acetylmuramoyl-L-Ala-D-gamma-Glu-6-carboxy-L-Lys-(D-Ala)2 <=> UMP + N-acetylmuramoyl-pentapeptide-diphospho-decaprenol
  RXN-11028.c, rxn21322; EC 2.7.8.-; MetaCyc RXN-11028
di-trans,poly-cis-Undecaprenyl phosphate + UDP-2,4-diacetamido-2,4,6-trideoxy-alpha-D-glucopyranose <=> UMP + N,N'-diacetylbacillosaminyl-alpha1-diphospho-di-trans,octa-cis-undecaprenol
  UDP-N,N'-diacetylbacillosamine:undecaprenyl-phosphate N,N'-diacetylbacillosamine-1-phosphate transferase, rxn23517; EC 2.7.8.-; MetaCyc RXN-13269
di-trans,poly-cis-Undecaprenyl phosphate + UDP-2,4-diacetamido-2,4,6-trideoxy-alpha-D-glucopyranose <=> UMP + N,N'-diacetylbacillosaminyl-alpha1-diphospho-di-trans,octa-cis-undecaprenol
  UDP-N,N'-diacetylbacillosamine:undecaprenyl-phosphate N,N'-diacetylbacillosamine-1-phosphate transferase, rxn23518; EC 2.7.8.-; MetaCyc RXN-13269; obsolete duplicate of rxn23517
CDP-N-methylethanolamine + 1,2-Diacyl-sn-glycerol <=> CMP + H+ + CPD-405
  RXN4FS-1.c, rxn26756; EC 2.7.8.-; MetaCyc RXN4FS-1
1,2-Diacyl-sn-glycerol + CDP-N-dimethylethanolamine <=> CMP + H+ + CPD-160
  RXN4FS-4.c, rxn26773; EC 2.7.8.-; MetaCyc RXN4FS-4
CDPglycerol + N-Acetyl-beta-D-mannosaminyl-1,4-N-acetyl-D- glucosaminyldiphosphoundecaprenol <=> CMP + H+ + prenyl-P-P-GlcNAc-ManNAc-P-Gro
  TEICHOICSYN3-RXN.c, rxn27283; EC 2.7.8.-, 2.7.8.44; MetaCyc TEICHOICSYN3-RXN
Peptidoglycans + Teichoic-P-Gro-Glc <=> di-trans,poly-cis-Undecaprenyl phosphate + Teichoic-peptidoglycan
  TEICHOICSYN8-RXN.c, rxn27285; EC 2.7.8.-; MetaCyc TEICHOICSYN8-RXN; not balanced as written (CPDFORMERROR)
CDP-N-methylethanolamine + 1,2-Diacyl-sn-glycerol <=> CMP + H+ + Phosphatidyl-N-methylethanolamine
  RXN4FS-1, rxn32652; EC 2.7.8.-
1,2-Diacyl-sn-glycerol + CDP-N-dimethylethanolamine <=> CMP + H+ + Phosphatidyl-N-dimethylethanolamine
  RXN4FS-4, rxn33282; EC 2.7.8.-
L-1-PHOSPHATIDYL-GLYCEROL + Gro-P-Glc2-DAG <=> 1,2-Diacyl-sn-glycerol
  unnamed reaction, rxn41430; EC 2.7.8.M4; MetaCyc RXN-18037; not balanced as written (MI:C:-23/H:-38/O:-25/P:-2/R:-2|CI:2)
H2O + GlcNAc-(1->4)-MurNAc-pentapeptide-diphosphoundecaprenol + CPD-19352 <=> 2 H+ + Bactoprenyl diphosphate + di-trans,poly-cis-Undecaprenyl phosphate + Bacillus-Teichuronic-Peptidoglycan
  unnamed reaction, rxn42283; EC 2.7.8.M1; MetaCyc RXN-18064
Diglucosyl-diacylglycerol + L-1-PHOSPHATIDYL-GLYCEROL <=> 1,2-Diacyl-sn-glycerol + Gro-P-Glc2-DAG
  unnamed reaction, rxn43666; EC 2.7.8.M3; MetaCyc RXN-18035
L-Threonine + CDPDIACYLGLYCEROL <=> CMP + H+ + L-1-PHOSPHATIDYL-THREONINE
  unnamed reaction, rxn46617; EC 2.7.8.M5; MetaCyc RXN-18686
CDPethanolamine + 1,2-Diacyl-sn-glycerol <=> CMP + H+ + Phosphatidylethanolamine
  CDPethanolamine:1,2-diacylglycerol ethanolaminephosphotransferase, rxn06092; EC 2.7.8.1; KEGG R02057
CMPciliatine + 1,2-Diacyl-sn-glycerol <=> CMP + H+ + Diacylglyceryl-2-aminoethylphosphonate
  CMP-2-aminoethylphosphonate:1,2-diacylglycerol ethanolaminephosphotransferase, rxn06811; EC 2.7.8.1; KEGG R04920; also called CMP-2-aminoethylphosphonate:1,2-diacylglycerol
CDPethanolamine + 1-Alkyl-2-acylglycerol <=> CMP + H+ + 1-Alkyl-2-acylglycerophosphoethanolamine
  CDPethanolamine:1-alkyl-2-acylglycerol ethanolaminephosphotransferase, rxn07100; EC 2.7.8.1; KEGG R06364; also called CDPethanolamine:1-alkyl-2-acylglycerol
CMP + H+ + Plasmenylethanolamine <=> CDPethanolamine + 1-Alkenyl-2-acylglycerol
  R07384, rxn07261; EC 2.7.8.1; KEGG R07384
CMP + H+ + Phosphatidylethanolamine (Ecoli) <=> CDPethanolamine + 1,2-Diacyl-sn-glycerol
  ethanolamine phosphotransferase, rxn10077; EC 2.7.8.1; BiGG PEPT_EC
CMP + H+ + PhosphatidylethanolamineHpspecific <=> CDPethanolamine + 1-2-DiacylglycerolHpspecific
  PEPT_HP, rxn10980; EC 2.7.8.1; also called ethanolaminephosphotransferase; not balanced as written (CPDFORMERROR)
CDPethanolamine + 1,2-Diacyl-sn-glycerol <=> CMP + H+ + L-1-PHOSPHATIDYL-ETHANOLAMINE
  phosphorylethanolamine-glyceride transferase, rxn19681; EC 2.7.8.1; MetaCyc ETHANOLAMINEPHOSPHOTRANSFERASE-RXN; also called CDP-ethanolamine:1,2-diacyl-sn-glycerol ethanolaminephosphotransferase; CDP-ethanolamine:1,2-diacylglycerol ethanolaminephosphotransferase; CDPethanolamine diglyceride phosphotransferase; EPT
CMP + H+ + Plasmenylethanolamine <=> CDPethanolamine + 1-Alkenyl-2-acylglycerol
  -, rxn32862; EC 2.7.8.1; KEGG R07384; obsolete duplicate of rxn07261
CDPethanolamine + 1,2-dipalmitoylglycerol <=> CMP + H+ + 1,2-dipalmitoyl-phosphatidyl-ethanolamine
  phosphorylethanolamine-glyceride transferase, rxn36716; EC 2.7.8.1; MetaCyc ETHANOLAMINEPHOSPHOTRANSFERASE-RXN; also called CDP-ethanolamine:1,2-diacyl-sn-glycerol ethanolaminephosphotransferase; CDP-ethanolamine:1,2-diacylglycerol ethanolaminephosphotransferase; CDPethanolamine diglyceride phosphotransferase; EPT
CDPethanolamine + 1,2-Diacyl-sn-glycerol <=> CMP + H+ + L-1-PHOSPHATIDYL-ETHANOLAMINE
  ETHANOLAMINEPHOSPHOTRANSFERASE-RXN.e, rxn38095; EC 2.7.8.1; MetaCyc ETHANOLAMINEPHOSPHOTRANSFERASE-RXN; also called CDP-ethanolamine:1,2-diacyl-sn-glycerol ethanolaminephosphotransferase; CDP-ethanolamine:1,2-diacylglycerol ethanolaminephosphotransferase; CDPethanolamine diglyceride phosphotransferase; EPT; obsolete duplicate of rxn19681
CDPcholine + 1,2-Diacyl-sn-glycerol <=> CMP + H+ + Lecithin
  CDP-choline:1,2-diacyl-sn-glycerol cholinephosphotransferase, rxn05971; EC 2.7.8.2; KEGG R01321; MetaCyc RXN-5781; also called 1-alkyl-2-acetyl-m-glycerol:CDPcholine choline phosphotransferase; 1-alkyl-2-acetyl-sn-glycerol cholinephosphotransferase; 1-alkyl-2-acetylglycerol cholinephosphotransferase; CDP choline:1,2-diacylglycerol cholinephosphotransferase
CDPcholine + 1-Alkyl-2-acetyl-sn-glycerol <=> CMP + H+ + 2-Acetyl-1-alkyl-sn-glycero-3-phosphocholine
  CDP-choline:1-alkyl-2-acetylglycerol cholinephosphotransferase, rxn06652; EC 2.7.8.2; KEGG R04321; Rhea 36183, 36184, 36185, 36186
CMP-2-trimethylaminoethylphosphonate + 1,2-Diacyl-sn-glycerol <=> CMP + H+ + Diacylglyceryl-2-trimethylaminoethylphosphonate
  CMP-N-trimethyl-2-aminoethylphosphonate:1,2-diacylglycerol cholinephosphotransferase, rxn06812; EC 2.7.8.2; KEGG R04922; also called CMP-N-trimethyl-2-aminoethylphosphonate:1,2-diacylglycerol
CDPcholine + 1-Alkyl-2-acylglycerol <=> CMP + H+ + 1-Radyl-2-acyl-sn-glycero-3-phosphocholine
  R07389, rxn07266; EC 2.7.8.2; KEGG R07389
CDPcholine + 1,2-Diacyl-sn-glycerol <=> CMP + H+ + Lecithin
  phosphocholine diacylglyceroltransferase, rxn24114; EC 2.7.8.2; KEGG R01321; MetaCyc RXN-5781; also called 1-alkyl-2-acetyl-m-glycerol:CDPcholine choline phosphotransferase; 1-alkyl-2-acetyl-sn-glycerol cholinephosphotransferase; 1-alkyl-2-acetylglycerol cholinephosphotransferase; CDP choline:1,2-diacylglycerol cholinephosphotransferase; obsolete duplicate of rxn05971, rxn24115, rxn38391
CDPcholine + 1,2-Diacyl-sn-glycerol <=> CMP + H+ + Lecithin
  phosphocholine diacylglyceroltransferase, rxn24115; EC 2.7.8.2; KEGG R01321; MetaCyc RXN-5781; also called 1-alkyl-2-acetyl-m-glycerol:CDPcholine choline phosphotransferase; 1-alkyl-2-acetyl-sn-glycerol cholinephosphotransferase; 1-alkyl-2-acetylglycerol cholinephosphotransferase; CDP choline:1,2-diacylglycerol cholinephosphotransferase; obsolete duplicate of rxn05971, rxn24114, rxn38391
CDPcholine + 1,2-Diacyl-sn-glycerol <=> CMP + H+ + Lecithin
  Diacylglycerol cholinephosphotransferase, rxn33407; EC 2.7.8.2; KEGG R01321
CDPcholine + 1,2-dipalmitoylglycerol <=> CMP + H+ + 1,2-dihexadecanoyl-sn-glycero-3-phosphocholine
  phosphocholine diacylglyceroltransferase, rxn37255; EC 2.7.8.2; MetaCyc RXN-5781, RXN66-578; also called 1-alkyl-2-acetyl-m-glycerol:CDPcholine choline phosphotransferase; 1-alkyl-2-acetyl-sn-glycerol cholinephosphotransferase; 1-alkyl-2-acetylglycerol cholinephosphotransferase; CDP choline:1,2-diacylglycerol cholinephosphotransferase
CDPcholine + 1,2-dipalmitoylglycerol <=> CMP + H+ + 1,2-dihexadecanoyl-sn-glycero-3-phosphocholine
  phosphocholine diacylglyceroltransferase, rxn37256; EC 2.7.8.2; MetaCyc RXN-5781, RXN66-578; also called 1-alkyl-2-acetyl-m-glycerol:CDPcholine choline phosphotransferase; 1-alkyl-2-acetyl-sn-glycerol cholinephosphotransferase; 1-alkyl-2-acetylglycerol cholinephosphotransferase; CDP choline:1,2-diacylglycerol cholinephosphotransferase; obsolete duplicate of rxn37255
CDPcholine + 1,2-Diacyl-sn-glycerol <=> CMP + H+ + Lecithin
  RXN-5781.e, rxn38391; EC 2.7.8.2; KEGG R01321; MetaCyc RXN-5781; also called 1-alkyl-2-acetyl-m-glycerol:CDPcholine choline phosphotransferase; 1-alkyl-2-acetyl-sn-glycerol cholinephosphotransferase; 1-alkyl-2-acetylglycerol cholinephosphotransferase; CDP choline:1,2-diacylglycerol cholinephosphotransferase; obsolete duplicate of rxn05971, rxn24114, rxn24115
CDPcholine + 1-Alkyl-2-acyl-glycerol <=> CMP + H+ + Plasmanylcholine
  unnamed reaction, rxn42673; EC 2.7.8.2; MetaCyc RXN-17733
Ceramide + CDPcholine <=> CMP + H+ + Sphingomyelin
  CDP-choline:N-acylsphingosine cholinephosphotransferase, rxn01381; EC 2.7.8.3; KEGG R01891; also called CDPcholine:N-acylsphingosine cholinephosphotransferase
CDPcholine + Ceramides <=> CMP + H+ + Sphingomyelins
  ceramide cholinephosphotransferase, rxn19283; EC 2.7.8.3; MetaCyc CERAMIDE-CHOLINEPHOSPHOTRANSFERASE-RXN; also called CDP-choline:N-acylsphingosine cholinephosphotransferase; phosphorylcholine-ceramide transferase
L-Serine + CDPethanolamine <=> CMP + H+ + Serine phosphoethanolamine
  CDPethanolamine:L-serine ethanolaminephosphotransferase, rxn01865; EC 2.7.8.4; KEGG R02563; MetaCyc SERINE-PHOSPHOETHANOLAMINE-SYNTHASE-RXN; Rhea 22656, 22657, 22658, 22659; also called CDP-ethanolamine:L-serine ethanolamine phosphotransferase; serine ethanolamine phosphate synthetase; serine ethanolamine phosphodiester synthase; serine ethanolaminephosphotransferase
Glycerol-3-phosphate + CDP-diacylglycerol <=> CMP + H+ + Phosphatidylglycerophosphate
  CDP-diacylglycerol:sn-glycerol-3-phosphate 3-phosphatidyltransferase, rxn06045; EC 2.7.8.5; KEGG R01801; BiGG CDGPT, PGSA; also called CDPdiacylglycerol:sn-glycerol-3-phosphate 3-phosphatidyltransferase; cdp-diacylglycerol--glycerol-3-phosphate 3-phosphatidyltransferase
Glycerol-3-phosphate + CDP-1,2-didodecanoylglycerol <=> CMP + Phosphatidylglycerophosphate didodecanoyl
  Phosphatidylglycerol synthase (n-C12:0), rxn09108; EC 2.7.8.5; BiGG PGSA120
Glycerol-3-phosphate + CDP-1,2-ditetradecanoylglycerol <=> CMP + Phosphatidylglycerophosphate ditetradecanoyl
  Phosphatidylglycerol synthase (n-C14:0), rxn09109; EC 2.7.8.5; BiGG PGSA140
Glycerol-3-phosphate + CDP-1,2-ditetradec-7-enoylglycerol <=> CMP + Phosphatidylglycerophosphate ditetradec-7-enoyl
  Phosphatidylglycerol synthase (n-C14:1), rxn09110; EC 2.7.8.5; BiGG PGSA141
Glycerol-3-phosphate + CDP-1,2-dihexadecanoylglycerol <=> CMP + Phosphatidylglycerophosphate dihexadecanoyl
  Phosphatidylglycerol synthase (n-C16:0), rxn09111; EC 2.7.8.5; BiGG PGSA160
Glycerol-3-phosphate + CDP-1,2-dihexadec-9-enoylglycerol <=> CMP + Phosphatidylglycerophosphate dihexadec-9-enoyl
  Phosphatidylglycerol synthase (n-C16:1), rxn09112; EC 2.7.8.5; BiGG PGSA161
Glycerol-3-phosphate + CDP-1,2-dioctadecanoylglycerol <=> CMP + Phosphatidylglycerophosphate dioctadecanoyl
  Phosphatidylglycerol synthase (n-C18:0), rxn09113; EC 2.7.8.5; BiGG PGSA180
Glycerol-3-phosphate + CDP-1,2-dioctadec-11-enoylglycerol <=> CMP + Phosphatidylglycerophosphate dioctadec-11-enoyl
  Phosphatidylglycerol synthase (n-C18:1), rxn09114; EC 2.7.8.5; BiGG PGSA181
Glycerol-3-phosphate + CDP-1,2-diisoheptadecanoylglycerol <=> CMP + Diisoheptadecanoylphosphatidylglycerophosphate
  isoheptadecanoyl-CDPdiacylglycerol:sn-glycerol-3-phosphate 3-phosphatidyltransferase, rxn10259; EC 2.7.8.5
Glycerol-3-phosphate + CDP-1,2-dianteisoheptadecanoylglycerol <=> CMP + Dianteisoheptadecanoylphosphatidylglycerophosphate
  anteisoheptadecanoyl-CDPdiacylglycerol:sn-glycerol-3-phosphate 3-phosphatidyltransferase, rxn10260; EC 2.7.8.5
Glycerol-3-phosphate + CDP-1,2-diisotetradecanoylglycerol <=> CMP + Diisotetradecanoylphosphatidylglycerophosphate
  isotetradecanoyl-CDPdiacylglycerol:sn-glycerol-3-phosphate 3-phosphatidyltransferase, rxn10261; EC 2.7.8.5
Glycerol-3-phosphate + CDP-1,2-diisopentadecanoylglycerol <=> CMP + Diisopentadecanoylphosphatidylglycerophosphate
  isopentadecanoyl-CDPdiacylglycerol:sn-glycerol-3-phosphate 3-phosphatidyltransferase, rxn10262; EC 2.7.8.5
Glycerol-3-phosphate + CDP-1,2-dianteisopentadecanoylglycerol <=> CMP + Dianteisopentadecanoylphosphatidylglycerophosphate
  anteisopentadecanoyl-CDPdiacylglycerol:sn-glycerol-3-phosphate 3-phosphatidyltransferase, rxn10263; EC 2.7.8.5
Glycerol-3-phosphate + CDP-1,2-diisohexadecanoylglycerol <=> CMP + Diisohexadecanoylphosphatidylglycerophosphate
  isohexadecanoyl-CDPdiacylglycerol:sn-glycerol-3-phosphate 3-phosphatidyltransferase, rxn10264; EC 2.7.8.5
Glycerol-3-phosphate + CDP-DiacylglycerolHpspecific <=> CMP + H+ + PhosphatidylglycerolphosphateHpspecific
  PGSA_HP, rxn10949; EC 2.7.8.5; also called PhosphatidylglycerolsynthaseHpspecific; not balanced as written (CPDFORMERROR)
Glycerol-3-phosphate + CDPDIACYLGLYCEROL <=> CMP + H+ + L-1-PHOSPHATIDYL-GLYCEROL-P
  3-phosphatidyl-1'-glycerol-3'-phosphate synthase, rxn20547; EC 2.7.8.5; MetaCyc PHOSPHAGLYPSYN-RXN; also called CDP-diacylglycerol-glycerol-3-phosphate 3-phosphatidyltransferase; CDP-diacylglycerol:sn-glycerol-3-phosphate 3-phosphatidyltransferase; CDPdiacylglycerol-sn-glycerol-3-phosphate 3-phosphatidyltransferase; CDPdiacylglycerol:glycerol-3-phosphate phosphatidyltransferase
Glycerol-3-phosphate + CDPDIACYLGLYCEROL <=> CMP + H+ + L-1-PHOSPHATIDYL-GLYCEROL-P
  3-phosphatidyl-1'-glycerol-3'-phosphate synthase, rxn20551; EC 2.7.8.5; MetaCyc PHOSPHAGLYPSYN-RXN; also called CDP-diacylglycerol-glycerol-3-phosphate 3-phosphatidyltransferase; CDP-diacylglycerol:sn-glycerol-3-phosphate 3-phosphatidyltransferase; CDPdiacylglycerol-sn-glycerol-3-phosphate 3-phosphatidyltransferase; CDPdiacylglycerol:glycerol-3-phosphate phosphatidyltransferase; obsolete duplicate of rxn20547, rxn20555, rxn20559, rxn20563, rxn38259
Glycerol-3-phosphate + CDP-1,2-dipalmitoylglycerol <=> CMP + H+ + 1,2-dipalmitoyl-phosphatidylglycerol-phosphate
  3-phosphatidyl-1'-glycerol-3'-phosphate synthase, rxn20553; EC 2.7.8.5; MetaCyc PHOSPHAGLYPSYN-RXN; also called CDP-diacylglycerol-glycerol-3-phosphate 3-phosphatidyltransferase; CDP-diacylglycerol:sn-glycerol-3-phosphate 3-phosphatidyltransferase; CDPdiacylglycerol-sn-glycerol-3-phosphate 3-phosphatidyltransferase; CDPdiacylglycerol:glycerol-3-phosphate phosphatidyltransferase
Glycerol-3-phosphate + CDPDIACYLGLYCEROL <=> CMP + H+ + L-1-PHOSPHATIDYL-GLYCEROL-P
  3-phosphatidyl-1'-glycerol-3'-phosphate synthase, rxn20555; EC 2.7.8.5; MetaCyc PHOSPHAGLYPSYN-RXN; also called CDP-diacylglycerol-glycerol-3-phosphate 3-phosphatidyltransferase; CDP-diacylglycerol:sn-glycerol-3-phosphate 3-phosphatidyltransferase; CDPdiacylglycerol-sn-glycerol-3-phosphate 3-phosphatidyltransferase; CDPdiacylglycerol:glycerol-3-phosphate phosphatidyltransferase; obsolete duplicate of rxn20547, rxn20551, rxn20559, rxn20563, rxn38259
Glycerol-3-phosphate + CDP-1,2-dipalmitoylglycerol <=> CMP + H+ + 1,2-dipalmitoyl-phosphatidylglycerol-phosphate
  3-phosphatidyl-1'-glycerol-3'-phosphate synthase, rxn20557; EC 2.7.8.5; MetaCyc PHOSPHAGLYPSYN-RXN; also called CDP-diacylglycerol-glycerol-3-phosphate 3-phosphatidyltransferase; CDP-diacylglycerol:sn-glycerol-3-phosphate 3-phosphatidyltransferase; CDPdiacylglycerol-sn-glycerol-3-phosphate 3-phosphatidyltransferase; CDPdiacylglycerol:glycerol-3-phosphate phosphatidyltransferase; obsolete duplicate of rxn20553, rxn20565, rxn36952, rxn36956
Glycerol-3-phosphate + CDPDIACYLGLYCEROL <=> CMP + H+ + L-1-PHOSPHATIDYL-GLYCEROL-P
  3-phosphatidyl-1'-glycerol-3'-phosphate synthase, rxn20559; EC 2.7.8.5; MetaCyc PHOSPHAGLYPSYN-RXN; also called CDP-diacylglycerol-glycerol-3-phosphate 3-phosphatidyltransferase; CDP-diacylglycerol:sn-glycerol-3-phosphate 3-phosphatidyltransferase; CDPdiacylglycerol-sn-glycerol-3-phosphate 3-phosphatidyltransferase; CDPdiacylglycerol:glycerol-3-phosphate phosphatidyltransferase; obsolete duplicate of rxn20547, rxn20551, rxn20555, rxn20563, rxn38259
Glycerol-3-phosphate + CDPDIACYLGLYCEROL <=> CMP + H+ + L-1-PHOSPHATIDYL-GLYCEROL-P
  3-phosphatidyl-1'-glycerol-3'-phosphate synthase, rxn20563; EC 2.7.8.5; MetaCyc PHOSPHAGLYPSYN-RXN; also called CDP-diacylglycerol-glycerol-3-phosphate 3-phosphatidyltransferase; CDP-diacylglycerol:sn-glycerol-3-phosphate 3-phosphatidyltransferase; CDPdiacylglycerol-sn-glycerol-3-phosphate 3-phosphatidyltransferase; CDPdiacylglycerol:glycerol-3-phosphate phosphatidyltransferase; obsolete duplicate of rxn20547, rxn20551, rxn20555, rxn20559, rxn38259
Glycerol-3-phosphate + CDP-1,2-dipalmitoylglycerol <=> CMP + H+ + 1,2-dipalmitoyl-phosphatidylglycerol-phosphate
  3-phosphatidyl-1'-glycerol-3'-phosphate synthase, rxn20565; EC 2.7.8.5; MetaCyc PHOSPHAGLYPSYN-RXN; also called CDP-diacylglycerol-glycerol-3-phosphate 3-phosphatidyltransferase; CDP-diacylglycerol:sn-glycerol-3-phosphate 3-phosphatidyltransferase; CDPdiacylglycerol-sn-glycerol-3-phosphate 3-phosphatidyltransferase; CDPdiacylglycerol:glycerol-3-phosphate phosphatidyltransferase; obsolete duplicate of rxn20553, rxn20557, rxn36952, rxn36956
Glycerol-3-phosphate + CDP-1-18:1(9Z)-2-16:0-glycerol <=> CMP + H+ + phosphatidylglycerophosphate (1-18:1(9Z), 2-16:1)
  RXNQT-4392.d, rxn28070; EC 2.7.8.5
Glycerol-3-phosphate + CDP-1-18:1(9Z)-2-16:0-glycerol <=> CMP + H+ + phosphatidylglycerophosphate (1-18:1(9Z), 2-16:1)
  RXNQT-4392.m, rxn28072; EC 2.7.8.5; obsolete duplicate of rxn28070
Glycerol-3-phosphate + CDP-1,2-dioctadecenoylglycerol <=> CMP + H+ + 1-18:1(9Z)-2-18:1(9Z)-phosphatidylglycerophosphate
  RXNQT-4394.d, rxn28975; EC 2.7.8.5; not balanced as written (MI:C:-4/H:-8)
Glycerol-3-phosphate + CDP-1,2-dioctadecenoylglycerol <=> CMP + H+ + 1-18:1(9Z)-2-18:1(9Z)-phosphatidylglycerophosphate
  RXNQT-4394.m, rxn28976; EC 2.7.8.5; not balanced as written (MI:C:-4/H:-8); obsolete duplicate of rxn28975, rxn37859
Glycerol-3-phosphate + CDP-diacylglycerol <=> CMP + Phosphatidylglycerophosphate (Ecoli)
  Phosphatidylglycerol synthase (Ecoli), rxn30221; EC 2.7.8.5; BiGG PGSA_EC
Glycerol-3-phosphate + CDP-1,2-dioctadecanoylglycerol <=> CMP + H+ + phosphatidylglycerophosphate (dioctadecanoyl, n-C18:0)
  3-phosphatidyl-1'-glycerol-3'-phosphate synthase, rxn36951; EC 2.7.8.5; MetaCyc PHOSPHAGLYPSYN-RXN; also called CDP-diacylglycerol-glycerol-3-phosphate 3-phosphatidyltransferase; CDP-diacylglycerol:sn-glycerol-3-phosphate 3-phosphatidyltransferase; CDPdiacylglycerol-sn-glycerol-3-phosphate 3-phosphatidyltransferase; CDPdiacylglycerol:glycerol-3-phosphate phosphatidyltransferase
Glycerol-3-phosphate + CDP-1,2-dipalmitoylglycerol <=> CMP + H+ + 1,2-dipalmitoyl-phosphatidylglycerol-phosphate
  3-phosphatidyl-1'-glycerol-3'-phosphate synthase, rxn36952; EC 2.7.8.5; MetaCyc PHOSPHAGLYPSYN-RXN; also called CDP-diacylglycerol-glycerol-3-phosphate 3-phosphatidyltransferase; CDP-diacylglycerol:sn-glycerol-3-phosphate 3-phosphatidyltransferase; CDPdiacylglycerol-sn-glycerol-3-phosphate 3-phosphatidyltransferase; CDPdiacylglycerol:glycerol-3-phosphate phosphatidyltransferase; obsolete duplicate of rxn20553, rxn20557, rxn20565, rxn36956
Glycerol-3-phosphate + CDP-1,2-dioctadecanoylglycerol <=> CMP + H+ + phosphatidylglycerophosphate (dioctadecanoyl, n-C18:0)
  3-phosphatidyl-1'-glycerol-3'-phosphate synthase, rxn36953; EC 2.7.8.5; MetaCyc PHOSPHAGLYPSYN-RXN; also called CDP-diacylglycerol-glycerol-3-phosphate 3-phosphatidyltransferase; CDP-diacylglycerol:sn-glycerol-3-phosphate 3-phosphatidyltransferase; CDPdiacylglycerol-sn-glycerol-3-phosphate 3-phosphatidyltransferase; CDPdiacylglycerol:glycerol-3-phosphate phosphatidyltransferase; obsolete duplicate of rxn36951, rxn36954, rxn36955, rxn36957
Glycerol-3-phosphate + CDP-1,2-dioctadecanoylglycerol <=> CMP + H+ + phosphatidylglycerophosphate (dioctadecanoyl, n-C18:0)
  3-phosphatidyl-1'-glycerol-3'-phosphate synthase, rxn36954; EC 2.7.8.5; MetaCyc PHOSPHAGLYPSYN-RXN; also called CDP-diacylglycerol-glycerol-3-phosphate 3-phosphatidyltransferase; CDP-diacylglycerol:sn-glycerol-3-phosphate 3-phosphatidyltransferase; CDPdiacylglycerol-sn-glycerol-3-phosphate 3-phosphatidyltransferase; CDPdiacylglycerol:glycerol-3-phosphate phosphatidyltransferase; obsolete duplicate of rxn36951, rxn36953, rxn36955, rxn36957
Glycerol-3-phosphate + CDP-1,2-dioctadecanoylglycerol <=> CMP + H+ + phosphatidylglycerophosphate (dioctadecanoyl, n-C18:0)
  3-phosphatidyl-1'-glycerol-3'-phosphate synthase, rxn36955; EC 2.7.8.5; MetaCyc PHOSPHAGLYPSYN-RXN; also called CDP-diacylglycerol-glycerol-3-phosphate 3-phosphatidyltransferase; CDP-diacylglycerol:sn-glycerol-3-phosphate 3-phosphatidyltransferase; CDPdiacylglycerol-sn-glycerol-3-phosphate 3-phosphatidyltransferase; CDPdiacylglycerol:glycerol-3-phosphate phosphatidyltransferase; obsolete duplicate of rxn36951, rxn36953, rxn36954, rxn36957
Glycerol-3-phosphate + CDP-1,2-dipalmitoylglycerol <=> CMP + H+ + 1,2-dipalmitoyl-phosphatidylglycerol-phosphate
  3-phosphatidyl-1'-glycerol-3'-phosphate synthase, rxn36956; EC 2.7.8.5; MetaCyc PHOSPHAGLYPSYN-RXN; also called CDP-diacylglycerol-glycerol-3-phosphate 3-phosphatidyltransferase; CDP-diacylglycerol:sn-glycerol-3-phosphate 3-phosphatidyltransferase; CDPdiacylglycerol-sn-glycerol-3-phosphate 3-phosphatidyltransferase; CDPdiacylglycerol:glycerol-3-phosphate phosphatidyltransferase; obsolete duplicate of rxn20553, rxn20557, rxn20565, rxn36952
Glycerol-3-phosphate + CDP-1,2-dioctadecanoylglycerol <=> CMP + H+ + phosphatidylglycerophosphate (dioctadecanoyl, n-C18:0)
  3-phosphatidyl-1'-glycerol-3'-phosphate synthase, rxn36957; EC 2.7.8.5; MetaCyc PHOSPHAGLYPSYN-RXN; also called CDP-diacylglycerol-glycerol-3-phosphate 3-phosphatidyltransferase; CDP-diacylglycerol:sn-glycerol-3-phosphate 3-phosphatidyltransferase; CDPdiacylglycerol-sn-glycerol-3-phosphate 3-phosphatidyltransferase; CDPdiacylglycerol:glycerol-3-phosphate phosphatidyltransferase; obsolete duplicate of rxn36951, rxn36953, rxn36954, rxn36955
Glycerol-3-phosphate + CDP-1,2-dioctadecenoylglycerol <=> CMP + H+ + 1-18:1(9Z)-2-18:1(9Z)-phosphatidylglycerophosphate
  RXNQT-4394.v, rxn37859; EC 2.7.8.5; not balanced as written (MI:C:-4/H:-8); obsolete duplicate of rxn28975, rxn28976
Glycerol-3-phosphate + CDPDIACYLGLYCEROL <=> CMP + H+ + L-1-PHOSPHATIDYL-GLYCEROL-P
  PHOSPHAGLYPSYN-RXN.e, rxn38259; EC 2.7.8.5; MetaCyc PHOSPHAGLYPSYN-RXN; also called 3-phosphatidyl-1'-glycerol-3'-phosphate synthase; CDP-diacylglycerol-glycerol-3-phosphate 3-phosphatidyltransferase; CDP-diacylglycerol:sn-glycerol-3-phosphate 3-phosphatidyltransferase; CDPdiacylglycerol-sn-glycerol-3-phosphate 3-phosphatidyltransferase; obsolete duplicate of rxn20547, rxn20551, rxn20555, rxn20559, rxn20563
UDP-galactose + Undecaprenylphosphate <=> UMP + alpha-D-Galactosyl-diphosphoundecaprenol
  UDP-galactose:undecaprenyl-phosphate galactose phosphotransferase, rxn01119; EC 2.7.8.6; KEGG R01535; MetaCyc 2.7.8.6-RXN; also called UDP galactose:undecaprenyl-phosphate galactose phosphotransferase; poly(isoprenol)-phosphate galactose phosphotransferase; poly(isoprenyl)phosphate galactosephosphatetransferase; undecaprenyl phosphate galactosyl-1-phosphate transferase
di-trans,poly-cis-Undecaprenyl phosphate + UDP-D-galactopyranose <=> UMP + alpha-D-Galactosyl-diphosphoundecaprenol
  unnamed reaction, rxn43103; EC 2.7.8.6; dG'0 -2.5 +/- 1.7 kcal/mol (dGPredictor); MetaCyc 2.7.8.6-RXN; Rhea 11652, 11653, 11654, 11655
CoA + apoprotein [acyl carrier protein] <=> Adenosine 3-5-bisphosphate + ACP
  acyl-carrier protein synthase, rxn29984; EC 2.7.8.7; BiGG ACPS1; also called CoA:apo-[acyl-carrier-protein] pantetheinephosphotransferase; not balanced as written (CI:-2)
CoA + apoprotein [acyl carrier protein] <=> Adenosine 3-5-bisphosphate + ACP
  CoA:apo-[acyl-carrier-protein] pantetheinephosphotransferase, chloroplast, rxn35349; EC 2.7.8.7; BiGG ACPS1; also called CoA:apo-[acyl-carrier-protein] pantetheinephosphotransferase; acyl-carrier protein synthase; not balanced as written (CI:-2); obsolete duplicate of rxn29984